Organism: Rattus norvegicus
Source: CORUM 5.0

Subunits:
- Kcnc1
- Kcnc2

Complex: KCNC1-KCNC2 complex